Reaction: 2-oxoglutarate [side 1] + oxaloacetate [side 2] = 2-oxoglutarate [side 2] + oxaloacetate [side 1]
Mass and charge balanced. Transport between compartments.
Compounds:
- 2-oxoglutarate (MNXM1368744; chebi:16810), C5H4O5, charge -2, SMILES O=C([O-])CCC(=O)C(=O)[O-]
- oxaloacetate (MNXM46; chebi:16452), C4H2O5, charge -2, SMILES O=C([O-])CC(=O)C(=O)[O-]

The same reaction in each source database:
- BiGG: 2-Oxoglutarate [cytosol] + Oxaloacetate [mitochondrion] = Oxaloacetate [cytosol] + 2-Oxoglutarate [mitochondrion]
- Rhea: oxaloacetate(in) + 2-oxoglutarate(out) = oxaloacetate(out) + 2-oxoglutarate(in)
- ModelSEED: 2-Oxoglutarate [outside] + Oxaloacetate [inside] = 2-Oxoglutarate [inside] + Oxaloacetate [outside]

Names: Dicarboxylate/tricarboxylate carrier (oaa:akg), mitochondrial; Dicarboxylate/tricarboxylate carrier (oaa:akg); R_OAAAKGtm

Source identifiers: BiGG OAAAKGtm, Rhea 71603, ModelSEED rxn34517
MetaNetX MNXR102095
